Organism: Verminephrobacter eiseniae (strain EF01-2)

Sub-pathway: AMP from ADP
Step 1 of 1: Adenylate kinase, gene adk (Veis_4895), UniProt A1WSH6, EC 2.7.4.3
  AMP + ATP = 2 ADP [RHEA:12973]
  Location: Cytoplasm
  Function: Catalyzes the reversible transfer of the terminal phosphate group between ATP and AMP. Plays an important role in cellular energy homeostasis and in adenine nucleotide metabolism.
  Evidence for the pathway: by sequence model

Pathway: AMP biosynthesis via salvage pathway (purine metabolism) in Verminephrobacter eiseniae (strain EF01-2).
